3-keto sterol reductase (ERG27, UniProt Q12452)

Organism: Saccharomyces cerevisiae S288C
EC: 1.1.1.270

Function:
Responsible for the reduction of the keto group on the C-3 of sterols. Also facilitates the association of ERG7 with lipid particles preventing its digestion in the endoplasmic reticulum and the lipid particles.

Reactions catalysed:
3-Keto-4-methylzymosterol + NADPH + Hydrogen Ion => NADP + 4a-Methylzymosterol
5α-cholesta-8,24-dien-3-one + NADPH + Hydrogen Ion => Zymosterol + NADP